Ptk2 (MGI:MGI:95481)
GO-CAM causal activity model. Organism: Mus musculus.

Annotated activities:
- Ptk2 acts causally upstream of or within vasculogenesis [PMID 15967814]
- Ptk2 acts causally upstream of or within negative regulation of synapse assembly [PMID 15378065]
- Ptk2 acts causally upstream of or within negative regulation of axonogenesis [PMID 15378065]
- Ptk2 acts causally upstream of or within cell migration [PMID 11784865]
- Ptk2 acts causally upstream of or within neuron migration [PMID 12941275]
- Ptk2 acts causally upstream of or within integrin-mediated signaling pathway [PMID 11784865]
- Ptk2 acts causally upstream of or within peptidyl-tyrosine phosphorylation (input PR:000049935; output PR:000049934) [PMID 27994061]
- Ptk2 acts causally upstream of or within positive regulation of cardiac muscle hypertrophy [PMID 27994061]
- Ptk2 acts causally upstream of or within blood vessel development [PMID 15967814]
- Ptk2 acts causally upstream of or within protein autophosphorylation (occurs in endothelial cell) [PMID 2132399]
- Ptk2 acts causally upstream of or within central nervous system neuron axonogenesis (occurs in cerebellum; occurs in Purkinje cell) [PMID 15378065]
- Ptk2 acts causally upstream of or within negative regulation of autophagy [PMID 27994061]
- Ptk2 acts causally upstream of or within extracellular matrix organization [PMID 14642275]
- Ptk2 acts causally upstream of or within cellular response to transforming growth factor beta stimulus [PMID 21829547]
- Ptk2 acts causally upstream of or within nuclear migration [PMID 12941275]
- Ptk2 acts causally upstream of or within endothelial cell migration (results in movement of endothelial cell) [PMID 15967814]
- Ptk2 acts causally upstream of or within angiogenesis [PMID 15967814]
- Ptk2 acts causally upstream of or within microtubule cytoskeleton organization [PMID 12941275]
- Ptk2 acts causally upstream of or within peptidyl-tyrosine autophosphorylation (input PR:000049944; output PR:000049945) [PMID 27994061]
- Ptk2 acts causally upstream of or within negative regulation of organ growth [PMID 16374517]
- Ptk2 acts causally upstream of or within central nervous system neuron axonogenesis (occurs in CNS neuron (sensu Vertebrata); occurs in hippocampus) [PMID 15378065]
- Ptk2 has non-membrane spanning protein tyrosine kinase activity [PMID 27994061]
- Ptk2 has protein binding; input Pik3r1 [PMID 25217619]
- Ptk2 has protein binding; input Pik3r2 [PMID 25217619]
- Ptk2 has protein binding; input Becn1 [PMID 27994061]
Other statements:
- Ptk2 (located in apical plasma membrane) [PMID 10742111]
- Ptk2 (located in focal adhesion (part of fibroblast; part of embryo)) [PMID 16405917]
- Ptk2 (located in focal adhesion) [PMID 10699171]
- Ptk2 (located in lamellipodium) [PMID 15728191]